HDC (histidine decarboxylase)
Signalling relations curated in SPIKE. Organism: Homo sapiens.

Interacts with: IKBKG [PMID 14743216]